bentazone
Homo sapiens, Comparative Toxicogenomics Database, MeSH C002003

Effects on cell and tissue processes:
- bentazone inhibits the reaction [Testosterone results in increased androgen receptor signaling pathway] (PMID 19368227)
